Organism: Streptococcus pneumoniae (strain Hungary19A-6)

Sub-pathway: chorismate from D-erythrose 4-phosphate and phosphoenolpyruvate
Step 2 of 7: 3-dehydroquinate synthase, gene aroB (SPH_1507), UniProt B1ICH6, EC 4.2.3.4
  7-phospho-2-dehydro-3-deoxy-D-arabino-heptonate = 3-dehydroquinate + phosphate [RHEA:21968]
  Cofactors: Co(2+), Zn(2+), NAD(+)
  Location: Cytoplasm
  Evidence for the pathway: by sequence model
Step 3 of 7: 3-dehydroquinate dehydratase, gene aroD (SPH_1509), UniProt B1ICH8, EC 4.2.1.10
  3-dehydroquinate = 3-dehydroshikimate + H2O [RHEA:21096]
  Evidence for the pathway: by sequence model
Step 4 of 7: Shikimate dehydrogenase (NADP(+)), gene aroE (SPH_1508), UniProt B1ICH7, EC 1.1.1.25
  shikimate + NADP(+) = 3-dehydroshikimate + NADPH + H(+) [RHEA:17737]
  Evidence for the pathway: by sequence model
Step 6 of 7: 3-phosphoshikimate 1-carboxyvinyltransferase, gene aroA (SPH_1503), UniProt B1ICH2, EC 2.5.1.19
  3-phosphoshikimate + phosphoenolpyruvate => 5-O-(1-carboxyvinyl)-3-phosphoshikimate + phosphate [RHEA:21256]
  Location: Cytoplasm
  Function: Catalyzes the transfer of the enolpyruvyl moiety of phosphoenolpyruvate (PEP) to the 5-hydroxyl of shikimate-3-phosphate (S3P) to produce enolpyruvyl shikimate-3-phosphate and inorganic phosphate.
  Evidence for the pathway: by sequence model
Step 7 of 7: Chorismate synthase, gene aroC (SPH_1506), UniProt B1ICH5, EC 4.2.3.5
  5-O-(1-carboxyvinyl)-3-phosphoshikimate = chorismate + phosphate [RHEA:21020]
  Cofactors: FMNH2
  Function: Catalyzes the anti-1,4-elimination of the C-3 phosphate and the C-6 proR hydrogen from 5-enolpyruvylshikimate-3-phosphate (EPSP) to yield chorismate, which is the branch point compound that serves as the starting substrate for the three terminal pathways of aromatic amino acid biosynthesis. This reaction introduces a second double bond into the aromatic ring system.
  Evidence for the pathway: by sequence model

Pathway: chorismate biosynthesis (metabolic intermediate biosynthesis) in Streptococcus pneumoniae (strain Hungary19A-6).
